MNXR182368: trans-abscisic alcohol monooxygenase

Reaction: NADP(+) (MNXM5) + O2 (MNXM735438) + trans-abscisic alcohol (MNXM87593) = 2-trans-(+)-abscisate (MNXM725932) + NADPH (MNXM738702) + H2O (WATER)
Not balanced or not checked.
Compounds:
- NADP(+) (MNXM5; chebi:58349), C21H25N7O17P3, charge -3, SMILES NC(=O)C1=CC=C[N+]([C@@H]2O[C@H](COP(=O)([O-])OP(=O)([O-])OC[C@H]3O[C@@H](N4C=NC5=C4N=CN=C5N)[C@H](OP(=O)([O-])[O-])[C@@H]3O)[C@@H](O)[C@H]2O)=C1
- O2 (MNXM735438; chebi:15379), O2, charge 0, SMILES O=O
- trans-abscisic alcohol (MNXM87593; chebi:27068), C15H22O3, charge 0, SMILES CC1=CC(=O)CC(C)(C)[C@@]1(O)/C=C/C(C)=C/CO
- 2-trans-(+)-abscisate (MNXM725932; chebi:62421), C15H19O4, charge -1, SMILES CC1=CC(=O)CC(C)(C)[C@@]1(O)/C=C/C(C)=C/C(=O)[O-]
- NADPH (MNXM738702; chebi:57783), C21H26N7O17P3, charge -4, SMILES NC(=O)C1=CN([C@@H]2O[C@H](COP(=O)([O-])OP(=O)([O-])OC[C@H]3O[C@@H](N4C=NC5=C4N=CN=C5N)[C@H](OP(=O)([O-])[O-])[C@@H]3O)[C@@H](O)[C@H]2O)C=CC1
- H2O (WATER; mnx:WATER), H2O, charge 0, SMILES [H]O[H]
EC numbers: 1.14.13.-

The same reaction in each source database:
- ModelSEED rxn37459 (trans-abscisic alcohol monooxygenase; RXN4FS-23.c.metaexp.NADP_NADPH): NADP + O2 + trans-ABA alcohol = H2O + NADPH + 2-trans-ABA
